Text mining of the figure suggests these Homo sapiens genes: TF, NLRP3, IL18, PF4, PC, VWF
Text mining of the figure suggests these Mus musculus genes: Mv, Nlrp3, Il18, Pf4, Ps, H3, pc, Vwf, lla

Caption: Dynamic cellular and molecular interplay underlying thrombo-inflammation. Pathogen- or danger-signal mediated activation of endothelial cells at the site of disrupted glycocalyx results in adhesion of immune cells (e.g., monocytes) on the cell surface. Activated endothelial and immune cells release microvesicles (MV) bearing, e.g., tissue factor (TF) which induces activation of extrinsic coagulation pathway. TF is also capable to activate NLRP3 inflammasome [subsequent activation of interleukin (IL)-1β, and IL-18] and inflammatory response. Furthermore, endothelial cell activation results in adhesion of platelets which act as chemo-attractants (e.g., via P-selectin) to neutrophils. As consequence, neutrophil activation results in formation and release of neutrophil extracellular traps (NETs) composed of several pro-inflammatory molecules, neutrophile elastase (E), myeloperoxidase (M), histones (H3 and 4), which perpetuate endothelial dysfunction. NETs activate coagulation FXII and the intrinsic pathway of coagulation. Subsequent enhanced fibrin formation leads to the capture and kill of pathogens in fibrin-strengthened NETs. Procoagulant platelets also release platelet factor 4 (PF4) which inactivates glycosaminoglycans (GAGs) such as heparin. On the other hand, these thrombo-inflammatory mechanisms are accompanied by inactivation of cytoprotective anticoagulants such as activated protein C, antithrombin (AT), tissue factor pathway inhibitor (TFPI), and protein S.
Paper: Thrombosis and Inflammation—A Dynamic Interplay and the Role of Glycosaminoglycans and Activated Protein C. Shrey Kohli, et al. Front Cardiovasc Med. 2022;9:866751. PMC9008778, F4
Pathway figure: Thrombosis and Inflammation—A Dynamic Interplay and the Role of Glycosaminoglycans and Activated Protein C
